Pathway: CTP biosynthesis via de novo pathway
Organism: Prochlorococcus marinus (strain MIT 9313)

Class: Pyrimidine metabolism

Sub-pathway: UDP from UMP (UMPK route)
Step 1 of 1: Uridylate kinase, gene pyrH (PMT_1244), UniProt Q7V6C2, EC 2.7.4.22
  UMP + ATP = UDP + ADP [RHEA:24400]
  Regulation: Inhibited by UTP.
  Location: Cytoplasm
  Function: Catalyzes the reversible phosphorylation of UMP to UDP.
  Evidence for the pathway: by sequence model

Sub-pathway: CTP from UDP
Step 2 of 2: CTP synthase, gene pyrG (PMT_2219), UniProt Q7V3W8, EC 6.3.4.2
  UTP + L-glutamine + ATP + H2O = CTP + L-glutamate + ADP + phosphate + 2 H(+) [RHEA:26426]
  L-glutamine + H2O = L-glutamate + NH4(+) [RHEA:15889]
  UTP + NH4(+) + ATP = CTP + ADP + phosphate + 2 H(+) [RHEA:16597]
  Regulation: Allosterically activated by GTP, when glutamine is the substrate; GTP has no effect on the reaction when ammonia is the substrate. The allosteric effector GTP functions by stabilizing the protein conformation that binds the tetrahedral intermediate(s) formed during glutamine hydrolysis. Inhibited by the product CTP, via allosteric rather than competitive inhibition.
  Function: Catalyzes the ATP-dependent amination of UTP to CTP with either L-glutamine or ammonia as the source of nitrogen. Regulates intracellular CTP levels through interactions with the four ribonucleotide triphosphates.
  Evidence for the pathway: by sequence model
